MNXR130873: lactoylglutathione lyase

Reaction: 4-Bromophenylglyoxal + glutathione = 4-Bromo-S-mandelylglutathione
Not balanced or not checked.
Compounds:
- 4-Bromophenylglyoxal (MNXM164290; sabiorkM:25851), C8H5BrO2, charge 0, SMILES O=CC(=O)C1=CC=C(Br)C=C1
- glutathione (MNXM490899; chebi:57925), C10H16N3O6S, charge -1, SMILES [NH3+][C@@H](CCC(=O)N[C@@H](CS)C(=O)NCC(=O)[O-])C(=O)[O-]
- 4-Bromo-S-mandelylglutathione (MNXM166322; sabiorkM:27119)
EC numbers: 4.4.1.5 (lactoylglutathione lyase)

The same reaction in each source database:
- SABIO-RK 11873: Reduced glutathione + 4-Bromophenylglyoxal = 4-Bromo-S-mandelylglutathione
